MNXR167785: reaction in the MetaNetX namespace

Reaction: glutaryl-CoA + O2 = (2E)-glutaconyl-CoA + H2O2
Mass and charge balanced.
Compounds:
- glutaryl-CoA (MNXM1104451; chebi:57378), C26H37N7O19P3S, charge -5, SMILES CC(C)(COP(=O)([O-])OP(=O)([O-])OC[C@H]1O[C@@H](N2C=NC3=C2N=CN=C3N)[C@H](O)[C@@H]1OP(=O)([O-])[O-])[C@@H](O)C(=O)NCCC(=O)NCCSC(=O)CCCC(=O)[O-]
- O2 (MNXM735438; chebi:15379), O2, charge 0, SMILES O=O
- (2E)-glutaconyl-CoA (MNXM725881; chebi:57353), C26H35N7O19P3S, charge -5, SMILES CC(C)(COP(=O)([O-])OP(=O)([O-])OC[C@H]1O[C@@H](N2C=NC3=C2N=CN=C3N)[C@H](O)[C@@H]1OP(=O)([O-])[O-])[C@@H](O)C(=O)NCCC(=O)NCCSC(=O)/C=C/CC(=O)[O-]
- H2O2 (MNXM732620; chebi:16240), H2O2, charge 0, SMILES [H]OO[H]

The same reaction in each source database:
- Rhea 40315: glutaryl-CoA + O2 = (2E)-glutaconyl-CoA + H2O2
